Organism: Escherichia coli K-12
Assembly: Heteropentamer

Components:
- tri-mu-sulfido-mu3-sulfido-triiron (CHEBI:21137), 2 copies
- heme (CHEBI:30413), 2 copies
- nickel(2+) (CHEBI:49786), 2 copies
- tetra-mu3-sulfido-tetrairon (CHEBI:49883), 4 copies
- hyaC (Probable Ni/Fe-hydrogenase 1 B-type cytochrome subunit, UniProt P0AAM1), 1 copy
- hyaB (Hydrogenase-1 large chain, UniProt P0ACD8), 2 copies
- hyaA (Hydrogenase-1 small chain, UniProt P69739), 2 copies

EC: 1.12.99.6
Rhea reactions: RHEA:12116
PDB structures: 4gd3, 3uqy, 3use, 4ue3, 3usc, 5adu, 5a4m, 5a4f, 5a4i
Evidence: physical interaction evidence used in manual assertion (ECO:0000353); intact:EBI-16028656

Complex: Hydrogenase-1 complex
Complex Portal accession: CPX-281
Also called: [NiFe] hydrogenase 1 complex; Hyd1 complex; [NiFe]-hydrogenase/cytochrome b complex; H2ase 1 complex

Catalyzes the reversible oxidation of hydrogen (H2) to protons and electrons. Maximally produced during fermentation and under various types of stress such as carbon and phosphate starvation, osmotic up shift, and stationary phase conditions. Hydrogenase-1 is oxygen tolerant and contains the special proximal (relative to the active site) [Fe4S3] cluster that can rapidly undergo two successive one-electron oxidations within a narrow potential range. The additional two electrons required to reduce the attacking O2 to two water molecules can originate from either the two-electron oxidation of Ni(I) to Ni(III) or the one-electron oxidation of Ni(II) to Ni(III) at the active site, the latter coupled to the one-electron oxidation of the [Fe4S4] medial cluster.

Properties: Anchored to the periplasmic side of the cytoplasmic membrane by both the hyaA C-terminal transmembrane alpha helix and an integral membrane b-type cytochrome.

Gene Ontology: proton binding (GO:1901691); anaerobic respiration (GO:0009061); hydrogenase (acceptor) activity (GO:0033748); anaerobic electron transport chain (GO:0019645); cellular response to starvation (GO:0009267); [Ni-Fe] hydrogenase complex (GO:0044569); periplasmic side of plasma membrane (GO:0098567)